Curated chemical-gene interactions, Comparative Toxicogenomics Database
Organism: Homo sapiens

The compound results in decreased expression of mRNA:
- IL10, IL17A, IL21, IL22, IL23R, TBX21 (PMID 26261308)

Interactions in context:
- the compound inhibits the reaction [SOX2 protein results in increased expression of ADH7 mRNA] (PMID 28794006)
- the compound inhibits the reaction [SOX2 protein results in increased expression of CEMIP mRNA] (PMID 28794006)
- the compound binds to and results in decreased activity of CREBBP protein (PMID 26261308)
- the compound inhibits the reaction [SOX2 protein results in increased expression of EDN1 mRNA] (PMID 28794006)
- the compound binds to and results in decreased activity of EP300 protein (PMID 26261308)

Effects on cell and tissue processes:
- [[the compound results in increased negative regulation of inflammatory response] which results in decreased interleukin-10 production] which results in decreased secretion of IL10 protein, in Blood Cells, Cells, Cultured (PMID 26261308)
- [[the compound results in increased negative regulation of inflammatory response] which results in decreased interleukin-17 production] which results in decreased secretion of IL17A protein, in Th17 Cells (PMID 26261308)
- [[the compound results in increased negative regulation of inflammatory response] which results in decreased interleukin-17 production] which results in decreased secretion of IL17A protein, in Blood Cells, Cells, Cultured (PMID 26261308)
- [[the compound results in increased negative regulation of inflammatory response] which results in decreased interleukin-1 alpha production] which results in decreased secretion of IL1A protein, in Blood Cells, Cells, Cultured (PMID 26261308)
- [[the compound results in increased negative regulation of inflammatory response] which results in decreased interleukin-2 production] which results in decreased secretion of IL2 protein, in Blood Cells, Cells, Cultured (PMID 26261308)
- [[the compound results in increased negative regulation of inflammatory response] which results in decreased interleukin-6 production] which results in decreased secretion of IL6 protein, in Blood Cells, Cells, Cultured (PMID 26261308)
- [[the compound results in increased negative regulation of inflammatory response] which results in decreased interleukin-8 production] which results in decreased secretion of CXCL8 protein, in Blood Cells, Cells, Cultured (PMID 26261308)
- the compound results in increased negative regulation of androgen receptor signaling pathway, in Breast, Cell Line, Tumor (PMID 30606771)
- the compound results in increased negative regulation of cell population proliferation, in Breast, Cell Line, Tumor (PMID 30606771)
- [[the compound results in increased negative regulation of inflammatory response] which results in decreased regulation of chemokine (C-X-C motif) ligand 2 production] which results in decreased secretion of CCL2 protein, in Blood Cells, Cells, Cultured (PMID 26261308)
- [the compound results in increased negative regulation of inflammatory response] which results in decreased secretion of VCAM1 protein, in Blood Cells, Cells, Cultured (PMID 26261308)
- [[the compound results in increased negative regulation of inflammatory response] which results in decreased tumor necrosis factor production] which results in decreased secretion of TNF protein, in Blood Cells, Cells, Cultured (PMID 26261308)
- the compound results in increased negative regulation of T-helper 17 type immune response, in Th17 Cells (PMID 26261308)

Compound: CBP30 compound (MeSH C000603860)
